EIF2S3 (eukaryotic translation initiation factor 2, subunit 3 gamma, 52kDa)
Signalling relations curated in SPIKE. Organism: Homo sapiens.

- Member of: eIF2 subunit complex (complex)
- Upstream: CASP3 inhibits (-) EIF2S3 by proteolytic processing [Bushell 2000, PMID 10672017]
- Downstream: EIF2S3 activates (+) protein translation [Preiss 2003, PMID 14635255]
- Interacts with: TRAF6 (Y2H) [PMID 17145710, 17353931]; CASP4 (Y2H) [PMID 17145710, 17353931]; IKBKE (Y2H) [PMID 17145710, 17353931]; CSH1 (Y2H) [PMID 17145710]; NDRG1 (Y2H) [PMID 17145710, 17220478]; HLA-B (Y2H) [PMID 17145710, 17353931]; EIF2S2 [PMID 16288713]; PRKAB1 (Y2H) [PMID 17145710, 17353931]; EIF2A [PMID 16288713]; EIF1B (Y2H) [PMID 17145710, 17353931]